Class: ligand-gated ion channel

Members:
GABAA receptor α1 subunit: GABRA1 (gamma-aminobutyric acid type A receptor subunit alpha1)
GABAA receptor α2 subunit: GABRA2 (gamma-aminobutyric acid type A receptor subunit alpha2)
GABAA receptor α3 subunit: GABRA3 (gamma-aminobutyric acid type A receptor subunit alpha3)
GABAA receptor α4 subunit: GABRA4 (gamma-aminobutyric acid type A receptor subunit alpha4)
GABAA receptor α5 subunit: GABRA5 (gamma-aminobutyric acid type A receptor subunit alpha5)
GABAA receptor α6 subunit: GABRA6 (gamma-aminobutyric acid type A receptor subunit alpha6)
GABAA receptor β1 subunit: GABRB1 (gamma-aminobutyric acid type A receptor subunit beta1)
GABAA receptor β2 subunit: GABRB2 (gamma-aminobutyric acid type A receptor subunit beta2)
GABAA receptor β3 subunit: GABRB3 (gamma-aminobutyric acid type A receptor subunit beta3)
GABAA receptor γ1 subunit: GABRG1 (gamma-aminobutyric acid type A receptor subunit gamma1)
GABAA receptor γ2 subunit: GABRG2 (gamma-aminobutyric acid type A receptor subunit gamma2)
GABAA receptor γ3 subunit: GABRG3 (gamma-aminobutyric acid type A receptor subunit gamma3)
GABAA receptor δ subunit: GABRD (gamma-aminobutyric acid type A receptor subunit delta)
GABAA receptor ε subunit: GABRE (gamma-aminobutyric acid type A receptor subunit epsilon)
GABAA receptor θ subunit: GABRQ (gamma-aminobutyric acid type A receptor subunit theta)
GABAA receptor π subunit: GABRP (gamma-aminobutyric acid type A receptor subunit pi)
GABAA receptor ρ1 subunit: GABRR1 (gamma-aminobutyric acid type A receptor subunit rho1)
GABAA receptor ρ2 subunit: GABRR2 (gamma-aminobutyric acid type A receptor subunit rho2)
GABAA receptor ρ3 subunit: GABRR3 (gamma-aminobutyric acid type A receptor subunit rho3)

Target family: GABAA receptors